Reaction: H2O + p-Nitrophenylmaltohexaoside <-> p-Nitrophenol + Maltohexaose (SABIO-RK)

Hordeum vulgare: alpha-amylase (EC 3.2.1.1). Source: Barley malt-alpha-amylase. Purification, action pattern, and subsite mapping of isozyme 1 and two members of the isozyme 2 subfamily using p-nitrophenylated maltooligosaccharide substrates (PMID 1390923).
  H2O + p-Nitrophenylmaltohexaoside => p-Nitrophenol + Maltohexaose; tissue germ
  H2O + p-Nitrophenylmaltohexaoside => Maltohexaose + p-Nitrophenol; tissue germ
  values for wildtype AMY1, pH 5.5, 30.0 °C: kcat/Km(p-Nitrophenylmaltohexaoside) 2.07e+04 mol^-1 s^-1
  values for wildtype AMY2-1, pH 5.5, 30.0 °C: kcat/Km(p-Nitrophenylmaltohexaoside) 2.55e+04 mol^-1 s^-1
  values for wildtype AMY2-2, pH 5.5, 30.0 °C: kcat/Km(p-Nitrophenylmaltohexaoside) 2.94e+04 mol^-1 s^-1